Organism: Homo sapiens

Regulation collected from pathway and interaction resources:
HIF1A (Hypoxia-inducible factor 1-alpha) regulates transcription of [this gene product] [HTRIdb; PMID 19828020]
Binding partners, no direction known: TES [HINT, HPRD, IntAct, Lit-BM-17, SPIKE; PMID 12571287, 21278383, 12695497, 16189514]

Intercellular roles and location: intracellular

Target: ACTL7A
Identifier: Q9Y615
Protein name: Actin-like protein 7A